Reaction: 16alpha-hydroxyandrost-4-ene-3,17-dione delta5-delat4-isomerase
KEGG reaction R04678
Also called: 16alpha-hydroxydehydroepiandrosterone:NAD+ 3-oxidoreductase

## Equation
16alpha-Hydroxyandrost-4-ene-3,17-dione + H+ + NADH <=> 16alpha-Hydroxydehydroepiandrosterone + NAD+

## Compounds
NAD+ (C00003, C21H28N7O14P2)
NADH (C00004, C21H29N7O14P2)
H+ (C00080, H)
16alpha-Hydroxydehydroepiandrosterone (C05139, C19H28O3)
16alpha-Hydroxyandrost-4-ene-3,17-dione (C05140, C19H26O3)

## Substrate-product pairs
NAD+ / NADH (RC00001)
16alpha-Hydroxydehydroepiandrosterone / 16alpha-Hydroxyandrost-4-ene-3,17-dione (RC00146)

## Pathways
Steroid hormone biosynthesis (map00140)

## Enzymes
3beta-hydroxy-Delta5-steroid dehydrogenase (EC 1.1.1.145)
steroid Delta-isomerase (EC 5.3.3.1)

## Orthologs
3beta-hydroxy-Delta5-steroid dehydrogenase / steroid Delta-isomerase (HSD3B, K00070): human HSD3B1, HSD3B2

## Comment
multi-step reaction (see R03176+R02644)
